RTP4: innate immunity interactions
Curated in InnateDB. Organism: Homo sapiens.

RTP4 interacts with POLR2F (transcriptional regulation; RTP4 dna). chromatin immunoprecipitation assay, lymphocyte, Burkitt lymphoma cell line, PMID 23994473